Category: Actin filaments;Cytosol
Organism: Homo sapiens
Source: HPA subcellular, additional location

Members (14):
- APPL1, ARHGAP33, CACNA1E, CNBD2, EFR3B, FLT1, LCP1, LMOD2, PKD2L1, RAI14, RGS22, SRMS, SVIL, TMEM50A